# TMED5
Organism: Homo sapiens
Protein name: Transmembrane emp24 domain-containing protein 5

Ligands in cell-cell communication lists:
WNT7B (Protein Wnt-7b): listed by CellTalkDB, LIANA consensus, NicheNet v2; PMID 30394198